Organism: Drosophila melanogaster (Fruit fly)

Member: Polypeptide N-acetylgalactosaminyltransferase 8, gene Pgant8, UniProt Q9VUT6, EC 2.4.1.41
  L-seryl-[protein] + UDP-N-acetyl-alpha-D-galactosamine = a 3-O-[N-acetyl-alpha-D-galactosaminyl]-L-seryl-[protein] + UDP + H(+) [RHEA:23956] PMID:12829714
  L-threonyl-[protein] + UDP-N-acetyl-alpha-D-galactosamine = a 3-O-[N-acetyl-alpha-D-galactosaminyl]-L-threonyl-[protein] + UDP + H(+) [RHEA:52424] PMID:12829714
  Cofactors: Mn(2+)
  Location: Golgi apparatus membrane; Single-pass type II membrane protein
  Evidence for the pathway: curator inference (PMID:12829714)
Member: Putative polypeptide N-acetylgalactosaminyltransferase 9, gene Pgant9, UniProt Q8MRC9, EC 2.4.1.41
  L-seryl-[protein] + UDP-N-acetyl-alpha-D-galactosamine = a 3-O-[N-acetyl-alpha-D-galactosaminyl]-L-seryl-[protein] + UDP + H(+) [RHEA:23956] PMID:30158631
  L-threonyl-[protein] + UDP-N-acetyl-alpha-D-galactosamine = a 3-O-[N-acetyl-alpha-D-galactosaminyl]-L-threonyl-[protein] + UDP + H(+) [RHEA:52424] PMID:30158631
  Cofactors: Mn(2+)
  Location: [Isoform A]: Golgi apparatus membrane; Single-pass type II membrane protein. [Isoform B]: Golgi apparatus membrane; Single-pass type II membrane protein
  Function: Catalyzes the initial reaction in O-linked oligosaccharide biosynthesis, the transfer of an N-acetyl-D-galactosamine residue to a serine or threonine residue on the protein receptor (PubMed:30158631). It can both act as a peptide transferase that transfers GalNAc onto unmodified peptide substrates, and as a glycopeptide transferase that requires the prior addition of a GalNAc on a peptide before adding additional GalNAc moieties (PubMed:30158631).
  Function: [Isoform A]: N-acetylgalactosaminyltransferase which preferentially O-glycosylates negatively charge substrates. O-glycosylates mucin-like protein Sgs3 in the salivary gland but to a lesser extent than isoform B. By regulating the O-glycosylation of secretory cargo proteins plays a role in the morphology and maturation of salivary gland secretory granules.
  Function: [Isoform B]: N-acetylgalactosaminyltransferase which preferentially O-glycosylates positively charge substrates. O-glycosylates mucin-like protein Sgs3 in the salivary gland. By regulating the O-glycosylation of secretory cargo proteins, plays a role in the morphology and maturation of salivary gland secretory granules.
  Evidence for the pathway: curator inference (PMID:30158631)
Member: Polyprenal reductase, gene Pprd, UniProt Q9VLP9, EC 1.3.1.94
  a di-trans,poly-cis-polyprenal + NADPH + H(+) => a di-trans,poly-cis-dolichal + NADP(+) [RHEA:80727]
  Location: Endoplasmic reticulum membrane; Multi-pass membrane protein
  Function: Plays a key role in early steps of protein N-linked glycosylation by being involved in the conversion of polyprenol into dolichol (By similarity). Acts as a polyprenal reductase that mediates the reduction of polyprenal into dolichal in a NADP-dependent mechanism (By similarity). Dolichols are required for the synthesis of dolichol-linked monosaccharides and the oligosaccharide precursor used for N-glycosylation (By similarity).
  Evidence for the pathway: by similarity
Member: Protein O-mannosyl-transferase Tmtc1, gene Tmtc1, UniProt Q9VQE9, EC 2.4.1.109
  a di-trans,poly-cis-dolichyl beta-D-mannosyl phosphate + L-seryl-[protein] = 3-O-(alpha-D-mannosyl)-L-seryl-[protein] + a di-trans,poly-cis-dolichyl phosphate + H(+) [RHEA:17377]
  a di-trans,poly-cis-dolichyl beta-D-mannosyl phosphate + L-threonyl-[protein] = 3-O-(alpha-D-mannosyl)-L-threonyl-[protein] + a di-trans,poly-cis-dolichyl phosphate + H(+) [RHEA:53396]
  Location: Membrane; Multi-pass membrane protein. Endoplasmic reticulum
  Evidence for the pathway: by similarity
Member: Protein O-mannosyl-transferase Tmtc2, gene Tmtc2, UniProt Q9V3X5, EC 2.4.1.109
  a di-trans,poly-cis-dolichyl beta-D-mannosyl phosphate + L-seryl-[protein] = 3-O-(alpha-D-mannosyl)-L-seryl-[protein] + a di-trans,poly-cis-dolichyl phosphate + H(+) [RHEA:17377]
  a di-trans,poly-cis-dolichyl beta-D-mannosyl phosphate + L-threonyl-[protein] = 3-O-(alpha-D-mannosyl)-L-threonyl-[protein] + a di-trans,poly-cis-dolichyl phosphate + H(+) [RHEA:53396]
  Location: Membrane; Multi-pass membrane protein. Endoplasmic reticulum
  Function: Transfers mannosyl residues to the hydroxyl group of serine or threonine residues.
  Evidence for the pathway: by similarity
Member: Protein O-mannosyl-transferase Tmtc3, gene Tmtc3, UniProt Q7K4B6, EC 2.4.1.109
  a di-trans,poly-cis-dolichyl beta-D-mannosyl phosphate + L-seryl-[protein] = 3-O-(alpha-D-mannosyl)-L-seryl-[protein] + a di-trans,poly-cis-dolichyl phosphate + H(+) [RHEA:17377]
  a di-trans,poly-cis-dolichyl beta-D-mannosyl phosphate + L-threonyl-[protein] = 3-O-(alpha-D-mannosyl)-L-threonyl-[protein] + a di-trans,poly-cis-dolichyl phosphate + H(+) [RHEA:53396]
  Location: Membrane; Multi-pass membrane protein. Endoplasmic reticulum
  Evidence for the pathway: by similarity
Member: Protein O-mannosyl-transferase Tmtc4, gene Tmtc4, UniProt Q9VF81, EC 2.4.1.109
  a di-trans,poly-cis-dolichyl beta-D-mannosyl phosphate + L-seryl-[protein] = 3-O-(alpha-D-mannosyl)-L-seryl-[protein] + a di-trans,poly-cis-dolichyl phosphate + H(+) [RHEA:17377]
  a di-trans,poly-cis-dolichyl beta-D-mannosyl phosphate + L-threonyl-[protein] = 3-O-(alpha-D-mannosyl)-L-threonyl-[protein] + a di-trans,poly-cis-dolichyl phosphate + H(+) [RHEA:53396]
  Location: Membrane; Multi-pass membrane protein. Endoplasmic reticulum
  Function: Transfers mannosyl residues to the hydroxyl group of serine or threonine residues.
  Evidence for the pathway: by similarity
Member: UDP-glucose:glycoprotein glucosyltransferase, gene Uggt, UniProt Q09332, EC 2.4.1.-
  N(4)-(alpha-D-Man-(1->2)-alpha-D-Man-(1->2)-alpha-D-Man-(1->3)-[alpha-D-Man-(1->2)-alpha-D-Man-(1->3)-[alpha-D-Man-(1->2)-alpha-D-Man-(1->6)]-alpha-D-Man-(1->6)]-beta-D-Man-(1->4)-beta-D-GlcNAc-(1->4)-beta-D-GlcNAc)-L-asparaginyl-[protein] (N-glucan mannose isomer 9A1,2,3B1,2,3) + UDP-alpha-D-glucose = N(4)-(alpha-D-Glc-(1->3)-alpha-D-Man-(1->2)-alpha-D-Man-(1->2)-alpha-D-Man-(1->3)-[alpha-D-Man-(1->2)-alpha-D-Man-(1->3)-[alpha-D-Man-(1->2)-alpha-D-Man-(1->6)]-alpha-D-Man-(1->6)]-beta-D-Man-(1->4)-beta-D-GlcNAc-(1->4)-beta-D-GlcNAc)-L-asparaginyl-[protein] + UDP + H(+) [RHEA:61304] PMID:22960071, PMID:7729408
  Cofactors: Ca(2+), Mn(2+)
  Location: Endoplasmic reticulum lumen. Endoplasmic reticulum-Golgi intermediate compartment
  Function: Recognizes glycoproteins with minor folding defects (PubMed:22960071). Reglucosylates single N-glycans near the misfolded part of the protein, thus providing quality control for protein folding in the endoplasmic reticulum (PubMed:22960071). Reglucosylated proteins are recognized by calreticulin for recycling to the endoplasmic reticulum and refolding or degradation (PubMed:11535823).
  Evidence for the pathway: experimental (PMID:7729408)
Member: Alpha-mannosidase 2, gene alpha-Man-IIa, UniProt Q24451, EC 3.2.1.114
  N(4)-{beta-D-GlcNAc-(1->2)-alpha-D-Man-(1->3)-[alpha-D-Man-(1->3)-[alpha-D-Man-(1->6)]-alpha-D-Man-(1->6)]-beta-D-Man-(1->4)-beta-D-GlcNAc-(1->4)-beta-D-GlcNAc}-L-asparaginyl-[protein] + 2 H2O = 2 alpha-D-mannopyranose + an N(4)-{beta-D-GlcNAc-(1->2)-alpha-D-Man-(1->3)-[alpha-D-Man-(1->6)]-beta-D-Man-(1->4)-beta-D-GlcNAc-(1->4)-beta-D-GlcNAc}-L-asparaginyl-[protein] [RHEA:56052] PMID:10504337
  Cofactors: Zn(2+)
  Location: Golgi apparatus membrane; Single-pass type II membrane protein
  Function: Catalyzes the first committed step in the biosynthesis of complex N-glycans. It controls conversion of high mannose to complex N-glycans; the final hydrolytic step in the N-glycan maturation pathway (By similarity).
Member: Mannosyl-oligosaccharide alpha-1,2-mannosidase IA, gene alpha-Man-Ia, UniProt P53624, EC 3.2.1.113
  N(4)-(alpha-D-Man-(1->2)-alpha-D-Man-(1->2)-alpha-D-Man-(1->3)-[alpha-D-Man-(1->2)-alpha-D-Man-(1->3)-[alpha-D-Man-(1->2)-alpha-D-Man-(1->6)]-alpha-D-Man-(1->6)]-beta-D-Man-(1->4)-beta-D-GlcNAc-(1->4)-beta-D-GlcNAc)-L-asparaginyl-[protein] (N-glucan mannose isomer 9A1,2,3B1,2,3) + 4 H2O = N(4)-(alpha-D-Man-(1->3)-[alpha-D-Man-(1->3)-[alpha-D-Man-(1->6)]-alpha-D-Man-(1->6)]-beta-D-Man-(1->4)-beta-D-GlcNAc-(1->4)-beta-D-GlcNAc)-L-asparaginyl-[protein] (N-glucan mannose isomer 5A1,2) + 4 beta-D-mannose [RHEA:56008]
  N(4)-(alpha-D-Man-(1->2)-alpha-D-Man-(1->2)-alpha-D-Man-(1->3)-[alpha-D-Man-(1->3)-[alpha-D-Man-(1->2)-alpha-D-Man-(1->6)]-alpha-D-Man-(1->6)]-beta-D-Man-(1->4)-beta-D-GlcNAc-(1->4)-beta-D-GlcNAc)-L-asparaginyl-[protein] (N-glucan mannose isomer 8A1,2,3B1,3) + 3 H2O = N(4)-(alpha-D-Man-(1->3)-[alpha-D-Man-(1->3)-[alpha-D-Man-(1->6)]-alpha-D-Man-(1->6)]-beta-D-Man-(1->4)-beta-D-GlcNAc-(1->4)-beta-D-GlcNAc)-L-asparaginyl-[protein] (N-glucan mannose isomer 5A1,2) + 3 beta-D-mannose [RHEA:56028]
  Cofactors: Ca(2+), Mg(2+)
  Location: Golgi apparatus membrane; Single-pass type II membrane protein
  Evidence for the pathway: by similarity
Member: Beta1,4-N-acetylgalactosaminyltransferase A, gene beta4GalNAcTA, UniProt Q7KN92, EC 2.4.1.244
  an N-acetyl-beta-D-glucosaminyl derivative + UDP-N-acetyl-alpha-D-galactosamine => an N-acetyl-beta-D-galactosaminyl-(1->4)-N-acetyl-beta-D-glucosaminyl derivative + UDP + H(+) [RHEA:20493] PMID:15563714, PMID:17498683
  a beta-D-GlcNAc-(1->3)-beta-D-Man-(1->4)-beta-D-Glc-(1<->1)-ceramide + UDP-N-acetyl-alpha-D-galactosamine => a beta-D-GalNAc-(1->4)-beta-D-GlcNAc-(1->3)-beta-D-Man-(1->4)-beta-D-Glc-(1<->1)-Cer + UDP + H(+) [RHEA:86247] PMID:17498683
  Cofactors: Mg(2+)
  Location: Golgi apparatus membrane; Single-pass type II membrane protein. Secreted
  Evidence for the pathway: by sequence model
Member: Beta1,4-N-acetylgalactosaminyltransferase B, gene beta4GalNAcTB, UniProt Q9VAQ8, EC 2.4.1.244
  an N-acetyl-beta-D-glucosaminyl derivative + UDP-N-acetyl-alpha-D-galactosamine => an N-acetyl-beta-D-galactosaminyl-(1->4)-N-acetyl-beta-D-glucosaminyl derivative + UDP + H(+) [RHEA:20493] PMID:15563714, PMID:17498683
  a beta-D-GlcNAc-(1->3)-beta-D-Man-(1->4)-beta-D-Glc-(1<->1)-ceramide + UDP-N-acetyl-alpha-D-galactosamine => a beta-D-GalNAc-(1->4)-beta-D-GlcNAc-(1->3)-beta-D-Man-(1->4)-beta-D-Glc-(1<->1)-Cer + UDP + H(+) [RHEA:86247]
  Cofactors: Mg(2+)
  Regulation: Activated by the protein GABPI, probably in part by regulation of Golgi localization.
  Location: Golgi apparatus membrane; Single-pass type II membrane protein. Endoplasmic reticulum membrane; Single-pass type II membrane protein. Secreted
  Evidence for the pathway: by sequence model
Member: Beta-1,4-galactosyltransferase 7, gene beta4GalT7, UniProt Q9VBZ9, EC 2.4.1.133
  3-O-(beta-D-xylosyl)-L-seryl-[protein] + UDP-alpha-D-galactose = 3-O-(beta-D-galactosyl-(1->4)-beta-D-xylosyl)-L-seryl-[protein] + UDP + H(+) [RHEA:15297] PMID:12215432, PMID:12244071, PMID:12590131, PMID:20236943
  Cofactors: Mn(2+)
  Location: Golgi apparatus membrane; Single-pass type II membrane protein
  Evidence for the pathway: experimental (PMID:12215432)
Member: Probable dolichyl pyrophosphate Man9GlcNAc2 alpha-1,3-glucosyltransferase, gene gny, UniProt Q9VKX7, EC 2.4.1.267
  an alpha-D-Man-(1->2)-alpha-D-Man-(1->2)-alpha-D-Man-(1->3)-[alpha-D-Man-(1->2)-alpha-D-Man-(1->3)-[alpha-D-Man-(1->2)-alpha-D-Man-(1->6)]-alpha-D-Man-(1->6)]-beta-D-Man-(1->4)-beta-D-GlcNAc-(1->4)-alpha-D-GlcNAc-diphospho-di-trans,poly-cis-dolichol + a di-trans,poly-cis-dolichyl beta-D-glucosyl phosphate = an alpha-D-Glc-(1->3)-alpha-D-Man-(1->2)-alpha-D-Man-(1->2)-alpha-D-Man-(1->3)-[alpha-D-Man-(1->2)-alpha-D-Man-(1->3)-[alpha-D-Man-(1->2)-alpha-D-Man-(1->6)]-alpha-D-Man-(1->6)]-beta-D-Man-(1->4)-beta-D-GlcNAc-(1->4)-alpha-D-GlcNAc-diphospho-di-trans,poly-cis-dolichol + a di-trans,poly-cis-dolichyl phosphate + H(+) [RHEA:30635]
  Location: Endoplasmic reticulum membrane; Multi-pass membrane protein
Member: Dolichyl-P-Man:Man5GlcNAc2-PP-dolichol alpha-1,3-mannosyltransferase l(2)not2, gene l(2)not2, UniProt P82149, EC 2.4.1.258
  an alpha-D-Man-(1->2)-alpha-D-Man-(1->2)-alpha-D-Man-(1->3)-[alpha-D-Man-(1->6)]-beta-D-Man-(1->4)-beta-D-GlcNAc-(1->4)-alpha-D-GlcNAc-diphospho-di-trans,poly-cis-dolichol + a di-trans,poly-cis-dolichyl beta-D-mannosyl phosphate => an alpha-D-Man-(1->2)-alpha-D-Man-(1->2)-alpha-D-Man-(1->3)-[alpha-D-Man-(1->3)-alpha-D-Man-(1->6)]-beta-D-Man-(1->4)-beta-D-GlcNAc-(1->4)-alpha-D-GlcNAc-diphospho-di-trans,poly-cis-dolichol + a di-trans,poly-cis-dolichyl phosphate + H(+) [RHEA:29527]
  Location: Endoplasmic reticulum membrane; Multi-pass membrane protein
  Function: Probable alpha-1,3-mannosyltransferase involved in the N-glycosylation pathway (By similarity). Involved in glycosylation of the TNF receptor grnd, regulating its ligand affinity (By similarity). Required for normal epithelial growth and architecture (By similarity). Suppressor of JNK-dependent intestinal stem cell proliferation (By similarity).
  Evidence for the pathway: by similarity
Member: Putative polypeptide N-acetylgalactosaminyltransferase 10, gene pgant10, UniProt Q8IA43, EC 2.4.1.41
  L-seryl-[protein] + UDP-N-acetyl-alpha-D-galactosamine = a 3-O-[N-acetyl-alpha-D-galactosaminyl]-L-seryl-[protein] + UDP + H(+) [RHEA:23956]
  L-threonyl-[protein] + UDP-N-acetyl-alpha-D-galactosamine = a 3-O-[N-acetyl-alpha-D-galactosaminyl]-L-threonyl-[protein] + UDP + H(+) [RHEA:52424]
  Cofactors: Mn(2+)
  Location: Golgi apparatus membrane; Single-pass type II membrane protein
Member: Putative polypeptide N-acetylgalactosaminyltransferase 13, gene pgant13, UniProt Q8MYY6, EC 2.4.1.41
  L-seryl-[protein] + UDP-N-acetyl-alpha-D-galactosamine = a 3-O-[N-acetyl-alpha-D-galactosaminyl]-L-seryl-[protein] + UDP + H(+) [RHEA:23956]
  L-threonyl-[protein] + UDP-N-acetyl-alpha-D-galactosamine = a 3-O-[N-acetyl-alpha-D-galactosaminyl]-L-threonyl-[protein] + UDP + H(+) [RHEA:52424]
  Cofactors: Mn(2+)
  Location: Golgi apparatus membrane; Single-pass type II membrane protein
  Function: May catalyze the initial reaction in O-linked oligosaccharide biosynthesis, the transfer of an N-acetyl-D-galactosamine residue to a serine or threonine residue on the protein receptor.
Member: Protein O-mannosyltransferase 1, gene rt, UniProt Q9VTK2, EC 2.4.1.109
  a di-trans,poly-cis-dolichyl beta-D-mannosyl phosphate + L-seryl-[protein] = 3-O-(alpha-D-mannosyl)-L-seryl-[protein] + a di-trans,poly-cis-dolichyl phosphate + H(+) [RHEA:17377]
  a di-trans,poly-cis-dolichyl beta-D-mannosyl phosphate + L-threonyl-[protein] = 3-O-(alpha-D-mannosyl)-L-threonyl-[protein] + a di-trans,poly-cis-dolichyl phosphate + H(+) [RHEA:53396]
  Location: Endoplasmic reticulum membrane; Multi-pass membrane protein
  Function: Rt/POMT1 and tw/POMT2 function as a protein O-mannosyltransferase in association with each other to generate and maintain normal muscle development.
Member: O-glucosyltransferase rumi, gene rumi, UniProt Q8T045, EC 2.4.1.-
  Location: Endoplasmic reticulum lumen
  Function: Protein O-glucosyltransferase. Catalyzes the reaction that attaches glucose through an O-glycosidic linkage to a conserved serine residue found in the consensus sequence C-X-S-X-[PA]-C in epidermal growth factor-like repeats (PubMed:27428513). Regulates Notch signaling by glucosylating Notch in the ER, glucosylation is required for the correct folding and cleavage of Notch.
  Evidence for the pathway: experimental (PMID:27428513)
Member: Exostosin-2, gene sotv, UniProt Q9Y169, EC 2.4.1.224, 2.4.1.225
  3-O-{[(1->4)-beta-D-GlcA-(1->4)-alpha-D-GlcNAc](n)-(1->4)-beta-D-GlcA-(1->3)-beta-D-Gal-(1->3)-beta-D-Gal-(1->4)-beta-D-Xyl}-L-seryl-[protein] + UDP-N-acetyl-alpha-D-glucosamine = 3-O-{alpha-D-GlcNAc-[(1->4)-beta-D-GlcA-(1->4)-alpha-D-GlcNAc](n)-(1->4)-beta-D-GlcA-(1->3)-beta-D-Gal-(1->3)-beta-D-Gal-(1->4)-beta-D-Xyl}-L-seryl-[protein] + UDP + H(+) [RHEA:16213]
  3-O-{alpha-D-GlcNAc-[(1->4)-beta-D-GlcA-(1->4)-alpha-D-GlcNAc](n)-(1->4)-beta-D-GlcA-(1->3)-beta-D-Gal-(1->3)-beta-D-Gal-(1->4)-beta-D-Xyl}-L-seryl-[protein] + UDP-alpha-D-glucuronate = 3-O-{[(1->4)-beta-D-GlcA-(1->4)-alpha-D-GlcNAc](n+1)-(1->4)-beta-D-GlcA-(1->3)-beta-D-Gal-(1->3)-beta-D-Gal-(1->4)-beta-D-Xyl}-L-seryl-[protein] + UDP + H(+) [RHEA:20908]
  Cofactors: Mn(2+)
  Location: Endoplasmic reticulum membrane; Single-pass type II membrane protein. Golgi apparatus membrane; Single-pass type II membrane protein
  Function: Glycosyltransferase required for the biosynthesis of heparan-sulfate and responsible for the alternating addition of beta-1-4-linked glucuronic acid (GlcA) and alpha-1-4-linked N-acetylglucosamine (GlcNAc) units to nascent heparan sulfate chains. Plays a central role in diffusion of morphogens hedgehog (hh), wingless (wg) and Decapentaplegic (dpp) via its role in heparan sulfate proteoglycans (HSPGs) biosynthesis, HSPGs being required for movement of Hh, Dpp and wg morphogens.
Member: Exostosin-1, gene ttv, UniProt Q9V730, EC 2.4.1.224, 2.4.1.225
  3-O-{[(1->4)-beta-D-GlcA-(1->4)-alpha-D-GlcNAc](n)-(1->4)-beta-D-GlcA-(1->3)-beta-D-Gal-(1->3)-beta-D-Gal-(1->4)-beta-D-Xyl}-L-seryl-[protein] + UDP-N-acetyl-alpha-D-glucosamine => 3-O-{alpha-D-GlcNAc-[(1->4)-beta-D-GlcA-(1->4)-alpha-D-GlcNAc](n)-(1->4)-beta-D-GlcA-(1->3)-beta-D-Gal-(1->3)-beta-D-Gal-(1->4)-beta-D-Xyl}-L-seryl-[protein] + UDP + H(+) [RHEA:16213] PMID:16303756
  3-O-{alpha-D-GlcNAc-[(1->4)-beta-D-GlcA-(1->4)-alpha-D-GlcNAc](n)-(1->4)-beta-D-GlcA-(1->3)-beta-D-Gal-(1->3)-beta-D-Gal-(1->4)-beta-D-Xyl}-L-seryl-[protein] + UDP-alpha-D-glucuronate => 3-O-{[(1->4)-beta-D-GlcA-(1->4)-alpha-D-GlcNAc](n+1)-(1->4)-beta-D-GlcA-(1->3)-beta-D-Gal-(1->3)-beta-D-Gal-(1->4)-beta-D-Xyl}-L-seryl-[protein] + UDP + H(+) [RHEA:20908] PMID:16303756
  Cofactors: Mn(2+)
  Location: Endoplasmic reticulum membrane; Single-pass type II membrane protein. Golgi apparatus membrane; Single-pass type II membrane protein
  Function: Glycosyltransferase required for the biosynthesis of heparan-sulfate and responsible for the alternating addition of beta-1-4-linked glucuronic acid (GlcA) and alpha-1-4-linked N-acetylglucosamine (GlcNAc) units to nascent heparan sulfate chains. Botv is the trigger of heparan sulfate chain initiation and polymerization takes place by a complex of ttv and sotv. Plays a central role in the diffusion of morphogens hedgehog (hh), wingless (wg) and decapentaplegic (dpp) via its role in heparan sulfate proteoglycans (HSPGs) biosynthesis which are required for movement of hh, dpp and wg morphogens.
Member: Protein O-mannosyl-transferase 2, gene tw, UniProt Q9W5D4, EC 2.4.1.109
  a di-trans,poly-cis-dolichyl beta-D-mannosyl phosphate + L-seryl-[protein] = 3-O-(alpha-D-mannosyl)-L-seryl-[protein] + a di-trans,poly-cis-dolichyl phosphate + H(+) [RHEA:17377]
  a di-trans,poly-cis-dolichyl beta-D-mannosyl phosphate + L-threonyl-[protein] = 3-O-(alpha-D-mannosyl)-L-threonyl-[protein] + a di-trans,poly-cis-dolichyl phosphate + H(+) [RHEA:53396]
  Location: Endoplasmic reticulum membrane; Multi-pass membrane protein
Member: Dolichyl-phosphate beta-glucosyltransferase, gene wol, UniProt Q9VLQ1, EC 2.4.1.117
  a di-trans,poly-cis-dolichyl phosphate + UDP-alpha-D-glucose => a di-trans,poly-cis-dolichyl beta-D-glucosyl phosphate + UDP [RHEA:15401]
  Location: Endoplasmic reticulum membrane; Single-pass membrane protein
  Evidence for the pathway: by similarity
Member: Probable dolichyl pyrophosphate Glc1Man9GlcNAc2 alpha-1,3-glucosyltransferase, gene xit, UniProt Q9W3V8, EC 2.4.1.265
  an alpha-D-Glc-(1->3)-alpha-D-Man-(1->2)-alpha-D-Man-(1->2)-alpha-D-Man-(1->3)-[alpha-D-Man-(1->2)-alpha-D-Man-(1->3)-[alpha-D-Man-(1->2)-alpha-D-Man-(1->6)]-alpha-D-Man-(1->6)]-beta-D-Man-(1->4)-beta-D-GlcNAc-(1->4)-alpha-D-GlcNAc-diphospho-di-trans,poly-cis-dolichol + a di-trans,poly-cis-dolichyl beta-D-glucosyl phosphate = an alpha-D-Glc-(1->3)-alpha-D-Glc-(1->3)-alpha-D-Man-(1->2)-alpha-D-Man-(1->2)-alpha-D-Man-(1->3)-[alpha-D-Man-(1->2)-alpha-D-Man-(1->3)-[alpha-D-Man-(1->2)-alpha-D-Man-(1->6)]-alpha-D-Man-(1->6)]-beta-D-Man-(1->4)-beta-D-GlcNAc-(1->4)-alpha-D-GlcNAc-diphospho-di-trans,poly-cis-dolichol + a di-trans,poly-cis-dolichyl phosphate + H(+) [RHEA:31307]
  Location: Endoplasmic reticulum membrane; Multi-pass membrane protein
  Function: Adds the second glucose residue to the lipid-linked oligosaccharide precursor for N-linked glycosylation. Transfers glucose from dolichyl phosphate glucose (Dol-P-Glc) onto the lipid-linked oligosaccharide Glc(1)Man(9)GlcNAc(2)-PP-Dol (By similarity). Functions in developmental processes such as germband extension, the apical constriction of mesoderm precursor cells and ventral furrow formation in early embryogenesis prior to gastrulation (PubMed:24681004). Involved in the glycosylation and intracellular distribution of shg (E-cadherin) (PubMed:24681004). Function in cell intercalation in the lateral epidermis during germband extension may be due to its effect on shg (PubMed:24681004).
  Evidence for the pathway: experimental (PMID:24681004)

Pathway: protein glycosylation (protein modification) in Drosophila melanogaster (Fruit fly). (part 2 of 2)
